Decreased, Binding of NE to NE receptors on GnRH neurons
Key event 848, AOP-Wiki

Level of organisation: Cellular
Cell type: gonadotropin releasing neuron
Component: process norepinephrine binding (GO:0051380), object (R)-noradrenaline (CHEBI:18357), action decreased

Part of:
- Alpha-noradrenergic antagonism leads to reduced fecundity via delayed ovulation (AOP 126, as key event)